ModelSEED biochemistry: EC 1.1.9

3 reactions.

1-Alcohol + 2 Oxidized azurin <=> 2 H+ + RCHO + 2 Reduced azurin
  alcohol:azurin oxidoreductase, rxn16324; EC 1.1.9.1; KEGG R09480
Oxidized-Azurins + Primary-Alcohols <=> 2 H+ + Aldehydes + Reduced-Azurins
  QHEDH, rxn21646; EC 1.1.9.1; MetaCyc RXN-11335; also called ADHIIB; alcohol dehydrogenase (azurin); alcohol:azurin oxidoreductase; quinohaemoprotein ethanol dehydrogenase; not balanced as written (CI:2)
2 Oxidized-Azurins + Primary-Alcohols <=> 2 H+ + Aldehydes + 2 Reduced-Azurins
  unnamed reaction, rxn43205; EC 1.1.9.1; MetaCyc RXN-11335; not balanced as written (CI:2)